Transcription factor: Rps6ka5 (ribosomal protein S6 kinase A5)
Species: Mus musculus
Database: TRRUST v2
Content: regulatory links found by sentence-based text mining and checked by hand

Activated targets (1):
- Fos (Fos proto-oncogene, AP-1 transcription factor subunit): PMID 21282660
